Organism: Plasmodium falciparum 3D7
Source: Malaria Parasite Metabolic Pathways (MPMP)

Proteins in the map (part 1 of 2):
- PF3D7_1429900: ADP-dependent DNA helicase RecQ
- PF3D7_0827000: ATP-dependent RNA helicase DBP10, putative
- PF3D7_1426100: transcription factor btf3, putative
- PF3D7_1146600: ooocyst rupture protein 1, putative
- PF3D7_1023900
- PF3D7_0526800
- PF3D7_1227600: kinetochore protein SPC24, putative
- PF3D7_0513600
- PF3D7_1343400: DNA repair protein RAD5, putative
- PF3D7_1357500: DNA helicase, putative
- PF3D7_0411900: DNA polymerase alpha
- PF3D7_0630300: DNA polymerase epsilon catalytic subunit A, putative
- PF3D7_0107800: double-strand break repair protein MRE11
- PF3D7_1011700: DNA repair protein RAD23, putative
- PF3D7_0803400
- PF3D7_0505500: DNA mismatch repair protein MSH6, putative
- PF3D7_1433500
- PF3D7_1106700
- PF3D7_1010200: DNA2/NAM7 helicase, putative
- PF3D7_0203300: ERCC1 nucleotide excision repair protein, putative
- PF3D7_0725000
- PF3D7_0408500
- PF3D7_0514100: ATP-dependent DNA helicase UvrD
- PF3D7_1417800: DNA replication licensing factor MCM2
- PF3D7_1317100: DNA replication licensing factor MCM4
- PF3D7_1355100: DNA replication licensing factor MCM6
- PF3D7_0527000: DNA replication licensing factor MCM3, putative
- PF3D7_0705400: DNA replication licensing factor MCM7
- PF3D7_1349800: GPN-loop GTPase, putative
- PF3D7_0705300
- PF3D7_0219600: replication factor c subunit 1
- PF3D7_0904800: replication protein A1, small fragment
- PF3D7_1106000: RuvB-like helicase 2
- PF3D7_0820000: helicase SRCAP, putative Snf2-related CBP activator, putative
- PF3D7_0610900: transcription elongation factor SPT5, putative
- PF3D7_1143100
- PF3D7_0420300: AP2 domain transcription factor
- PF3D7_0516800: AP2 domain transcription factor AP2-O2, putative
- PF3D7_0613800
- PF3D7_1007700
- PF3D7_1139300: ap2 domain transcription factor ap2-g5, putative
- PF3D7_1222400: AP2 domain transcription factor
- PF3D7_1239200: transcription factor with AP2 domain(s)
- PF3D7_1456000: AP2 domain transcription factorAP2-HC
- PF3D7_1466400
- PF3D7_1449500: AP2 domain transcription factor, putative, AP2-O5
- PF3D7_1030000
- PF3D7_1415000: uracil-DNA glycosylase
- PF3D7_1201500: XPA binding protein 1, putative
- PF3D7_1205500: zinc finger protein, putative
- PF3D7_0305600
- PF3D7_0209800
- PF3D7_0321600: ATP-dependent RNA helicase ddx42, putative
- PF3D7_0602100
- PF3D7_1118500: nucleolar protein 56, putative
- PF3D7_1033700: bromodomain protein 2
- PF3D7_0804000: cactin homolog, putative
- PF3D7_0811300
- PF3D7_1103800: CCR4-NOT transcription complex subunit not1-g, putative
- PF3D7_1235300: CCR4-NOT transcription complex subunit 4, putative
- PF3D7_1238300: pre-mRNA-splicing factor CWC22, putative
- PF3D7_0507600: protein caf40, putative
- PF3D7_0619400: cell division cycle protein 48 homologue, putative
- PF3D7_1442400: kelch13 interaction candidate kic9
- PF3D7_0317700: CPSF (cleavage and polyadenylation specific factor), subunit A, putative
- PF3D7_1251500: ATP-dependent RNA helicase drs1, putative
- PF3D7_1302700: ATP-dependent RNA helicase dhr1, putative
- PF3D7_1418900: ATP-dependent RNA helicase DBP4, putative
- PF3D7_0903400: ATP-dependent RNA helicase ddx60, putative
- PF3D7_0318200: DNA-directed RNA polymerase II subunit RPB1
- PF3D7_0303300: DNA-directed RNA polymerases I, II, and III subunit RPABC2, putative
- PF3D7_0703500: erythrocyte membrane-associated antigen
- PF3D7_0909700: FHA domain protein, putative
- PF3D7_1307800: centrosomal protein cep170, putative
- PF3D7_1202900: high mobility group protein B1
- PF3D7_1354300: large subunit rRNA methyltransferase, putative
- PF3D7_1405800
- PF3D7_1127300: tRNA (guanine-N(7)-)-methyltransferase, putative
- PF3D7_1235500: mRNA methyltransferase, putative, METTL14
- PF3D7_1032100: mRNA-decapping enzyme subunit 1, putative
- PF3D7_1128200: multiprotein bridging factor type 1, putative
- PF3D7_1319300: tRNA (guanine(26)-n(2))-dimethyltransferase, putative
- PF3D7_1417200: CCR4-NOT transcription complex subunit not1, putative
- PF3D7_0722600: U3 small nucleolar RNA-associated protein 7, putative
- PF3D7_1224300: polyadenylate-binding protein 1, putative
- PF3D7_1107300: polyadenylate-binding protein-interacting protein 1, putative
- PF3D7_1022400: serine/arginine-rich splicing factor 4
- PF3D7_1132600: pre-mRNA-splicing factor 38A, putative
- PF3D7_1220100: pre-mRNA-processing factor 17, putative
- PF3D7_1402700: U2 snRNP-associated SURP motif-containing protein, putative
- PF3D7_1407300: pre-mRNA-splicing factor 38B, putative
- PF3D7_0508700: pre-mRNA-processing ATP-dependent RNA helicase PRP5, putative
- PF3D7_1110200: pre-mRNA-processing factor 6, putative
- PF3D7_0218700: pre-mRNA-processing protein 45, putative
- PF3D7_0405400: pre-mRNA-processing-splicing factor 8, putative
- PF3D7_0517300: serine/arginine-rich splicing factor 1
- PF3D7_1231600: pre-mRNA-splicing factor ATP-dependent RNA helicase PRP2, putative
- PF3D7_1030100: pre-mRNA-splicing factor ATP-dependent RNA helicase PRP22, putative
- PF3D7_0917600: pre-mRNA-splicing factor ATP-dependent RNA helicase PRP43, putative
- PF3D7_0422500: pre-mRNA-splicing helicase BRR2, putative
- PF3D7_0717400: queuine tRNA-ribosyltransferase, putative
- PF3D7_1005500: regulator of nonsense transcripts 1, putative
- PF3D7_0615400: ribonuclease, putative
- PF3D7_1133800: RNA (uracil-5-)methyltransferase, putative
- PF3D7_1409800: CUGBP Elav-like family member 2
- PF3D7_0416000: RNA-binding protein, putative
- PF3D7_0605100
- PF3D7_0716000: RNA-binding protein, putative
- PF3D7_0728900
- PF3D7_0812500: RNA-binding protein, putative
- PF3D7_0823200: RNA-binding protein, putative
- PF3D7_0923900: polyadenylate-binding protein 2, putative
- PF3D7_0929200: RNA-binding protein, putative
- PF3D7_1002400: transformer-2 protein homolog beta, putative
- PF3D7_1004400: RNA-binding protein, putative
- PF3D7_1006800: G-strand-binding protein 2
- PF3D7_1454000: RNA-binding protein, putative
- PF3D7_1445200: ATP-dependent RNA helicase MAK5, putative
- PF3D7_1340600: RNA lariat debranching enzyme, putative
- PF3D7_1129400: RNA (cytosine-C(5))-methyltransferase, putative
- PF3D7_0511500: RNA pseudouridylate synthase, putative
- PF3D7_0515000
- PF3D7_0916700: RNA-binding protein musashi, putative
- PF3D7_1359400: Cugbp Elav-like family member 1
- PF3D7_0802300: periodic tryptophan protein 2, putative
- PF3D7_0503300: serine/arginine-rich splicing factor 12
- PF3D7_0629700: SET domain protein, putative
- PF3D7_1125500: small nuclear ribonucleoprotein Sm D1, putative
- PF3D7_1469300: pre-rRNA-processing protein pno1, putative
- PF3D7_1027100: U3 small nucleolar ribonucleoprotein protein MPP10, putative
- PF3D7_1474500: splicing factor 3A subunit 1, putative
- PF3D7_0308900
- PF3D7_1461600: splicing factor 3B subunit 2, putative
- PF3D7_1234800: splicing factor 3B subunit 3, putative
- PF3D7_1123900: 13 kda ribonucleoprotein-associated protein, putative
- PF3D7_1321700: splicing factor 1
- PF3D7_0714500: transcription elongation factor s-II, putative
- PF3D7_0407300: transcription factor, putative
- PF3D7_0506200
- PF3D7_1428800
- PF3D7_0623600: splicing factor-like protein, putative
- PF3D7_1014600: transcriptional coactivator ADA2
- PF3D7_1307900: tripartite motif protein, putative
- PF3D7_0912800: tRNA (adenine(58)-N(1))-methyltransferase non-catalytic subunit TRM6, putative
- PF3D7_1407500: multifunctional methyltransferase subunit TRM112, putative
- PF3D7_0704200: RNA cytosine C(5)-methyltransferase, putative
- PF3D7_1136300: tudor staphylococcal nuclease
- PF3D7_1369700: U2 small nuclear ribonucleoprotein A', putative
- PF3D7_1035000: U2 snRNA/tRNA pseudouridine synthase, putative
- PF3D7_1468800
- PF3D7_1307100: U3 small nucleolar RNA-associated protein 6, putative
- PF3D7_1333600: U3 small nucleolar RNA-associated protein 4, putative
- PF3D7_1357700
- PF3D7_0409100
- PF3D7_0323700: U4/U6.U5 tri-snRNP-associated protein 1, putative
- PF3D7_1317000: U4/U6.U5 tri-snRNP-associated protein 2, putative
- PF3D7_1003800
- PF3D7_0315800
- PF3D7_0525000
- PF3D7_1443800: pre-mrna-splicing factor cwc24
- PF3D7_1450400: E3 ubiquitin-protein ligase znf598, putative
- PF3D7_0307100: 40S ribosomal protein S12, putative
- PF3D7_1358800: 40S ribosomal protein S15
- PF3D7_0516200
- PF3D7_1317800: 40S ribosomal protein S19
- PF3D7_1242700
- PF3D7_1126200: 40S ribosomal protein S18, putative
- PF3D7_1447000
- PF3D7_1003500: 40S ribosomal protein S20e, putative
- PF3D7_1026800: 40S ribosomal protein S2
- PF3D7_1465900: 40S ribosomal protein S3
- PF3D7_0322900
- PF3D7_0721600: 40S ribosomal protein S5, putative
- PF3D7_1342000: 40S ribosomal protein S6
- PF3D7_1302800: 40S ribosomal protein S7, putative
- PF3D7_1408600: 40S ribosomal protein S8e, putative
- PF3D7_0520000
- PF3D7_1441200: 60S ribosomal protein L1, putative
- PF3D7_1414300: 60S ribosomal protein L10, putative
- PF3D7_0517000: 60S ribosomal protein L12, putative
- PF3D7_1004000: 60S ribosomal protein L13, putative
- PF3D7_0814000: 60S ribosomal protein L13-2, putative
- PF3D7_0415900
- PF3D7_1341300: 60S ribosomal protein L18-2, putative
- PF3D7_1426000: 60S ribosomal protein L21
- PF3D7_1323400: 60S ribosomal protein L23
- PF3D7_1309100: 60S ribosomal protein L24, putative
- PF3D7_0312800: 60S ribosomal protein L26, putative
- PF3D7_1460700: 60S ribosomal protein L27
- PF3D7_1142500: 60S ribosomal protein L28
- PF3D7_1027800: 60S ribosomal protein L3
- PF3D7_0507100: 60S ribosomal protein L4
- PF3D7_1424100: 60S ribosomal protein L5, putative
- PF3D7_1338200: 60s ribosomal protein l6, putative
- PF3D7_0307200: 60S ribosomal protein L7, putative
- PF3D7_1130200: 60S ribosomal protein P0
- PF3D7_1103100: 60S acidic ribosomal protein P1, putative
- PF3D7_0729300: 60S ribosomal export protein NMD3, putative
- PF3D7_0506100: 60s ribosomal subunit protein L24, putative
- PF3D7_1367700: alanine--tRNA ligase
- PF3D7_0729400: ribosome biogenesis protein BRX1 homolog, putative
- PF3D7_1244800: translation machinery-associated protein 46, putative
- PF3D7_1412600: deoxyhypusine synthase
- PF3D7_0319600
- PF3D7_1357000: elongation factor 1-alpha
- PF3D7_0913200: elongation factor 1-beta
- PF3D7_1451100: elongation factor 2
- PF3D7_1468700
- PF3D7_1312900: eukaryotic translation initation factor 4 gamma
- PF3D7_0728000: eukaryotic translation initiation factor 2 subunit alpha, putative
- PF3D7_1010600
- PF3D7_1410600: eukaryotic translation initiation factor 2 subunit gamma, putative
- PF3D7_0716800: eukaryotic translation initiation factor 3 subunit I, putative
- PF3D7_1212700: eukaryotic translation initiation factor 3 subunit A, putative
- PF3D7_0918300
- PF3D7_1007900: eukaryotic translation initiation factor 3 subunit d, putative
- PF3D7_1206200: eukaryotic translation initiation factor 3 subunit C, putative
- PF3D7_1204300: eukaryotic translation initiation factor 5A
- PF3D7_1438000: eukaryotic translation initiation factor eIF2A, putative
- PF3D7_0815600: eukaryotic translation initiation factor 3 subunit G, putative
- PF3D7_1407100: rRNA 2'-O-methyltransferase fibrillarin, putative
- PF3D7_1349200: glutamate--tRNA ligase, putative
- PF3D7_1331700: glutamine--tRNA ligase, putative
- PF3D7_1332900: isoleucine--tRNA ligase, putative
- PF3D7_1457700: large ribosomal subunit nuclear export factor, putative
- PF3D7_0622800: leucine--tRNA ligase, putative
- PF3D7_1146000: ribosome assembly protein 4, putative
- PF3D7_0212300
- PF3D7_1360900: RNA-binding protein, putative
- PF3D7_0322400
- PF3D7_1020700: histone acetyltransferase, putative
- PF3D7_0219400: ribosome associated membrane protein RAMP4, putative
- PF3D7_1438100: secretory complex protein 62
- PF3D7_0717700: serine--tRNA ligase, putative
- PF3D7_0320700: signal peptidase complex subunit SPC2, putative
- PF3D7_1317900: nucleolar complex protein 4, putative
- PF3D7_1332800: eukaryotic translation initiation factor 6, putative
- PF3D7_1143400
- PF3D7_0607000: translation initiation factor IF-2, putative
- PF3D7_0813600: translation initiation factor SUI1, putative
- PF3D7_0807900: tyrosine--tRNA ligase
- PF3D7_0309500: asparagine synthetase [glutamine-hydrolyzing], putative
- PF3D7_0802000: glutamate dehydrogenase, putative
- PF3D7_0405700: lysine decarboxylase, putative
- PF3D7_0413700: lysine decarboxylase-like protein, putative
- PF3D7_1130000
- PF3D7_0608800: ornithine aminotransferase
- PF3D7_0520900: S-adenosyl-L-homocysteine hydrolase adenosylhomocysteinase
- PF3D7_1033100: S-adenosylmethionine decarboxylase/ornithine decarboxylase
- PF3D7_0922200: S-adenosylmethionine synthetase
- PF3D7_1129000
- PF3D7_0915400: ATP-dependent 6-phosphofructokinase
- PF3D7_1454700: 6-phosphogluconate dehydrogenase, decarboxylating, putative
- PF3D7_0627800: acetyl-CoA synthetase
- PF3D7_1471400: diacylglycerol kinase, putative
- PF3D7_1015900: enolase
- PF3D7_1444800: fructose-bisphosphate aldolase
- PF3D7_1453800: glucose-6-phosphate dehydrogenase-6-phosphogluconolactonase
- PF3D7_1462800: glyceraldehyde-3-phosphate dehydrogenase
- PF3D7_0312400
- PF3D7_0624000: hexokinase
- PF3D7_1324900: L-lactate dehydrogenase
- PF3D7_0801800: mannose-6-phosphate isomerase, putative
- PF3D7_1426700: phosphoenolpyruvate carboxylase
- PF3D7_1012500: phosphoglucomutase, putative
- PF3D7_0922500: phosphoglycerate kinase
- PF3D7_0310300: phosphoglycerate mutase, putative
- PF3D7_1120100: phosphoglycerate mutase, putative
- PF3D7_0626800: pyruvate kinase
- PF3D7_0810000: acyl-CoA binding protein, putative
- PF3D7_0525100: acyl-CoA synthetase
- PF3D7_0619500: acyl-CoA synthetase
- PF3D7_0215300: acyl-CoA synthetase
- PF3D7_1238800: acyl-CoA synthetase
- PF3D7_1119000: acyl-CoA-binding protein, putative
- PF3D7_0628300: choline/ethanolaminephosphotransferase, putative
- PF3D7_1316600: CTP:phosphocholine cytidylyltransferase
- PF3D7_1409900: cytidine diphosphate-diacylglycerol synthase
- PF3D7_1124600: ethanolamine kinase
- PF3D7_1347700: ethanolamine-phosphate cytidylyltransferase
- PF3D7_1369000: glycosylphosphatidylinositol anchor attachment 1 protein, putative
- PF3D7_0303200: lipin, putative
- PF3D7_1316100: inositol polyphosphate kinase, putative
- PF3D7_0705500
- PF3D7_0605900: elongation of fatty acids protein, putative
- PF3D7_0709700: monoglyceride lipase
- PF3D7_0511800: inositol-3-phosphate synthase
- PF3D7_0618900: phosphatidylinositol N-acetylglucosaminyltransferase subunit GPI1
- PF3D7_1124100: beach domain-containing protein, putative
- PF3D7_1131800: oxysterol-binding protein, putative
- PF3D7_0311300
- PF3D7_0515300: phosphatidylinositol 3-kinase
- PF3D7_0509800: phosphatidylinositol 4-kinase beta
- PF3D7_0419900: phosphatidylinositol 4-kinase, putative
- PF3D7_1351000: phosphatidylinositol transfer protein, putative
- PF3D7_0110600: phosphatidylinositol-4-phosphate 5-kinase
- PF3D7_1343000: phosphoethanolamine N-methyltransferase
- PF3D7_0704400: phosphoinositide-binding protein, putative
- PF3D7_1013500: phosphoinositide-specific phospholipase C
- PF3D7_0209100: patatin-like phospholipase 1; PNPLA1
- PF3D7_0626400
- PF3D7_0629900: cral/trio domain-containing protein, putative
- PF3D7_1238600: sphingomyelin phosphodiesterase
- PF3D7_1321500
- PF3D7_0206700: adenylosuccinate lyase
- PF3D7_0802600: Adenylyl cyclase, Acb
- PF3D7_1308200: carbamoyl phosphate synthetase
- PF3D7_1209500: cGMP-specific 3',5'-cyclic phosphodiesterase alpha
- PF3D7_1410200: CTP synthase
- PF3D7_1138400: guanylyl cyclase alfa Gca
- PF3D7_1012400: hypoxanthine-guanine phosphoribosyltransferase
- PF3D7_0920800: inosine-5'-monophosphate dehydrogenase
- PF3D7_0103200
- PF3D7_1352700: intron-binding protein aquarius, putative
- PF3D7_1437200: ribonucleoside-diphosphate reductase large subunit, putative
- PF3D7_1430300: acid phosphatase, putative
- PF3D7_1232300: cytochrome b5, putative
- PF3D7_1324800: dihydrofolate synthase/folylpolyglutamate synthase
- PF3D7_0810800: hydroxymethyldihydropterin pyrophosphokinase-dihydropteroate synthase
- PF3D7_1224000: GTP cyclohydrolase I
- PF3D7_1437400: pantothenate kinase 2
- PF3D7_0621200: pyridoxine biosynthesis protein PDX1
- PF3D7_0918900: gamma-glutamylcysteine synthetase
- PF3D7_1311800: M1-family alanyl aminopeptidase
- PF3D7_1408000: plasmepsin II
- PF3D7_1408100: plasmepsin III histo-aspartic protease
- PF3D7_1138600: beta-catenin-like protein 1, putative
- PF3D7_0110500: bromodomain protein 3, putative; bdp3
- PF3D7_1212900: bromodomain protein 2, putative
- PF3D7_1329300: chromatin assembly factor 1 subunit, putative
- PF3D7_1224500: histone chaperone ASF1
- PF3D7_1104200: chromatin remodeling protein
- PF3D7_0501800: chromatin assembly factor 1 subunit a CAF1A
- PF3D7_0509100
- PF3D7_1304000: condensin complex subunit 2, putative, caph
- PF3D7_0414900
- PF3D7_0708000: cytoskeleton associated protein, putative
- PF3D7_0803200: filament assembling protein, putative
- PF3D7_1336400: RanBPM and CLTH-like protein, putative
- PF3D7_1220900
- PF3D7_0817900: high mobility group protein B2
- PF3D7_0616200: kinetochore protein NDC80, putative
- PF3D7_1203700: nucleosome assembly protein
- PF3D7_0919000: nucleosome assembly protein
- PF3D7_1141800
- PF3D7_0919900: regulator of chromosome condensation, putative
- PF3D7_1416100: protein SEY1, putative
- PF3D7_0624600: iswi chromatin-remodeling complex atpase
- PF3D7_0303500: spindle pole body protein, putative
- PF3D7_1130700: structural maintenance of chromosomes protein 1, putative
- PF3D7_0611400: swi/snf-related matrix-associated actin-dependent regulator of chromatin
- PF3D7_1464000: YL1 nuclear protein, putative
- PF3D7_0110700
- PF3D7_1464500: conserved Plasmodium membrane protein, unknown function
- PF3D7_0814200: DNA/RNA-binding protein Alba 1
- PF3D7_1346300
- PF3D7_1006200: DNA/RNA-binding protein Alba 3
- PF3D7_1347500: DNA/RNA-binding protein Alba 4
- PF3D7_0823300
- PF3D7_0416400: histone acetyltransferase, putative
- PF3D7_1118600
- PF3D7_0925700: histone deacetylase 1
- PF3D7_1008000: histone deacetylase 2
- PF3D7_0617800: histone H2A
- PF3D7_1105100
- PF3D7_0714000: histone H2B variant
- PF3D7_0610400: histone H3
- PF3D7_0617900: histone H3 variant
- PF3D7_1227800: elongator complex protein 3, putative
- PF3D7_0811500
- PF3D7_1221000: histone-lysine N-methyltransferase, H3 lysine-4 specific
- PF3D7_1211600: lysine-specific histone demethylase 1, putative
- PF3D7_0511300
- PF3D7_0310200: phd finger protein, putative
- PF3D7_1361900: proliferating cell nuclear antigen 1
- PF3D7_0827800: SET domain protein, putative
- PF3D7_0711400
- PF3D7_0508000: 6-cysteine protein
- PF3D7_1246200: actin I
- PF3D7_0719300: actin-related protein arp6
- PF3D7_0903700: alpha tubulin 1
- PF3D7_1133400: apical membrane antigen 1
- PF3D7_1251200: coronin
- PF3D7_0623100: nuclear polyadenylated rna-binding protein nab2
- PF3D7_1145400: dynamin-like protein
- PF3D7_1434500
- PF3D7_0530900: formin 1
- PF3D7_1025000
- PF3D7_0423500: glideosome associated protein with multiple membrane spans 2
- PF3D7_0515700: glideosome-associated protein 40, putative
- PF3D7_1222700: glideosome-associated protein 45
- PF3D7_0905400
- PF3D7_0319400: kinesin-8x
- PF3D7_0525800
- PF3D7_1003600: inner membrane complex protein 1c, putative
- PF3D7_0930300: merozoite surface protein 1
- PF3D7_0321700
- PF3D7_1342600: myosin A
- PF3D7_1329100: myosin F
- PF3D7_0613900
- PF3D7_1246400
- PF3D7_1336800: nuclear movement protein, putative
- PF3D7_0932200: profilin
- PF3D7_1007200: rho GTPase-activating protein, putative
- PF3D7_1114100: rhomboid protease ROM1
- PF3D7_0618600: rhomboid protease ROM10
- PF3D7_0506900: rhomboid protease ROM4
- PF3D7_1411200: rhomboid protease ROM8
- PF3D7_1452000: rhoptry neck protein 2
- PF3D7_1366400: rhoptry protein RHOP148
- PF3D7_0613300: rhoptry protein ROP14
- PF3D7_1466900
- PF3D7_1410400: rhoptry-associated protein 1
- PF3D7_0102200: ring-infected erythrocyte surface antigen
- PF3D7_1403700: translocation associated membrane protein, putative
- PF3D7_1008700: tubulin beta chain
- PF3D7_0930500: diacylglycerol kinase, putative
- PF3D7_0316700
- PF3D7_0914300: met-10+ like protein, putative
- PF3D7_1451800: sortilin
- PF3D7_0818200: 14-3-3 protein
- PF3D7_1008400: 26S protease regulatory subunit 4, putative
- PF3D7_1130400: 26S protease regulatory subunit 6A, putative
- PF3D7_1017900: 26S proteasome regulatory subunit p55, putative
- PF3D7_1466300: 26S proteasome regulatory subunit RPN2, putative
- PF3D7_1323300: acetyltransferase, GNAT family, putative
- PF3D7_1020900: ADP-ribosylation factor 1
- PF3D7_0526200: ADP-ribosylation factor GTPase-activating protein 2
- PF3D7_1233600: asparagine and aspartate rich protein 1
- PF3D7_1414500: atypical protein kinase, ABC-1 family, putative
- PF3D7_1019900: autophagy-related protein 8
- PF3D7_0217500: Calcium-dependent protein kinases; CDPK1
- PF3D7_0610600: calcium-dependent protein kinase 2
- PF3D7_1123100: calcium-dependent protein kinase 7
- PF3D7_1238100: calcyclin binding protein, putative
- PF3D7_1434200: calmodulin
- PF3D7_0934800: cAMP-dependent protein kinase catalytic subunit
- PF3D7_1223100: cAMP-dependent protein kinase regulatory subunit
- PF3D7_1136500: casein kinase 1
- PF3D7_1103700: casein kinase II beta chain
- PF3D7_1342400
- PF3D7_0417800
- PF3D7_0415300: cdc2-related protein kinase 3
- PF3D7_0317200: cdc2-related protein kinase 4
- PF3D7_0512300
- PF3D7_1436600: cGMP-dependent protein kinase
- PF3D7_1453700: co-chaperone p23
- PF3D7_1128100: prefoldin subunit 5, putative
- PF3D7_0605500: cyclin dependent kinase binding protein, putative
- PF3D7_0523400: DnaJ protein, putative
- PF3D7_0823800: DnaJ protein, putative
- PF3D7_1005600: DnaJ protein, putative
- PF3D7_1136800: DnaJ protein, putative
- PF3D7_1473200: DnaJ protein, putative
- PF3D7_0309000: dual specificity protein phosphatase
- PF3D7_0627300: E3 ubiquitin-protein ligase RNF5, putative
- PF3D7_0826100: HECT-like E3 ubiquitin ligase, putative
- PF3D7_0517400: FACT complex subunit SPT16, putative
- PF3D7_0911900: inhibitor of cysteine proteases falstatin
- PF3D7_1442900
- PF3D7_1116800
- PF3D7_0818900: PfHsp70-1
- PF3D7_0917900: PfHsp70-2
- PF3D7_0708800
- PF3D7_0831700: PfHsp70-x
- PF3D7_0708400: heat shock protein 90
- PF3D7_0628100: hect domain-containing protein 1, putative
- PF3D7_1437900: HSP40, subfamily A
- PF3D7_1343700: kelch protein K13
- PF3D7_1438400: metacaspase-2
- PF3D7_1416200: metacaspase-3, putative
- PF3D7_1015300: methionine aminopeptidase 1b, putative
- PF3D7_1431500: mitogen-activated protein kinase 1
- PF3D7_1437000: N-acetyltransferase, putative
- PF3D7_0621800: nascent polypeptide-associated complex subunit alpha, putative
- PF3D7_1031400
- PF3D7_0321500: peptidase, putative
- PF3D7_0528700: peptidyl-prolyl cis-trans isomerase
- PF3D7_1464600: serine/threonine protein phosphatase uis2, putative
- PF3D7_1416900: prefoldin subunit 2, putative
- PF3D7_0807800: 26S proteasome regulatory subunit RPN10, putative
- PF3D7_1337100: protein kinase 6
- PF3D7_0628200: eukaryotic translation initiation factor 2-alpha kinase
- PF3D7_0926100: protein kinase, putative
- PF3D7_1138500: protein phosphatase 2C protein phosphatase PPM2
- PF3D7_0410300: protein phosphatase PPM1, putative
- PF3D7_0520100: protein phosphatase PPM9, putative
- PF3D7_0810300: protein phosphatase PPM5, putative
- PF3D7_1127000: protein phosphatase, putative
- PF3D7_1249300: protein phosphatase PPM4, putative
- PF3D7_1445400: protein serine/threonine kinase-1
- PF3D7_1466100: protein phosphatase containing kelch-like domains
- PF3D7_0826700: receptor for activated c kinase
- PF3D7_0316900: E3 ubiquitin-protein ligase, putative
- PF3D7_0821800: protein transport protein SEC61 subunit beta
- PF3D7_1233900: sentrin-specific protease 1
- PF3D7_0801700: sentrin-specific protease 2, putative
- PF3D7_1319700: protein phosphatase PP2A regulatory subunit A, putative
- PF3D7_0302100: serine/threonine protein kinase
- PF3D7_1443000: serine/threonine protein kinase
- PF3D7_1349300
- PF3D7_1016400: serine/threonine protein kinase, FIKK family
- PF3D7_0424500: serine/threonine protein kinase, FIKK family
- PF3D7_0805700: serine/threonine protein kinase, FIKK family
- PF3D7_1145200: serine/threonine protein kinase, putative
- PF3D7_1148000: serine/threonine protein kinase, putative
- PF3D7_1247500: serine/threonine protein kinase, putative
- PF3D7_1441300: serine/threonine protein kinase, putative
- PF3D7_1356800: serine/threonine protein kinase ark3, putative
- PF3D7_1114700: cyclin-dependent-like kinase clk3
- PF3D7_1018200: serine/threonine protein phosphatase 8, putative
- PF3D7_1304500: small heat shock protein, putative
- PF3D7_0505800: small ubiquitin-related modifier
- PF3D7_1229500: T-complex protein 1 subunit gamma
- PF3D7_0214000: T-complex protein 1 subunit theta
- PF3D7_0306800
- PF3D7_0308200: T-complex protein 1 subunit eta
- PF3D7_0921600: tetratricopeptide repeat protein, putative
- PF3D7_1212400: tetratricopeptide repeat protein
- PF3D7_1241900: tetratricopeptide repeat protein, putative
- PF3D7_0516700: ubiquitin carboxyl-terminal hydrolase 2, putative
- PF3D7_0413900: ubiquitin carboxyl-terminal hydrolase 13, putative
- PF3D7_0104300: ubiquitin carboxyl-terminal hydrolase 1, putative
- PF3D7_0527200: ubiquitin carboxyl-terminal hydrolase 14
- PF3D7_0726500
- PF3D7_0305700: ubiquitin-conjugating enzyme mms2, putative
- PF3D7_1033900: ubiquitin-conjugating enzyme e2, putative
- PF3D7_0808300
- PF3D7_0904600
- PF3D7_0704600: HECT-type E3 ubiquitin ligase UT
- PF3D7_1225800: ubiquitin-activating enzyme E1
- PF3D7_1237000: SUMO-activating enzyme subunit 2
- PF3D7_0826500
- PF3D7_1132000: ubiquitin-like protein, putative
- PF3D7_0922100: ubiquitin-like protein, putative
- PF3D7_0707700: E3 ubiquitin-protein ligase, putative
- PF3D7_1012000: ring zinc finger protein, putative
- PF3D7_0420000: zinc finger protein, putative
- PF3D7_0714300: palmitoyltransferase, putative
- PF3D7_1121000: palmitoyltransferase DHHC3
- PF3D7_0904100: AP-4 complex subunit epsilon, putative
- PF3D7_1218300: AP-2 complex subunit mu
- PF3D7_1244600: ADP-ribosylation factor GTPase-activating protein 1, arfgap1
- PF3D7_1149000
- PF3D7_1121600: parasitophorous vacuole membrane antigen QF 116 exported protein 1 circumsporozoite-related antigen
- PF3D7_1219100: clathrin heavy chain, putative
- PF3D7_1429800: coatamer beta subunit, putative
- PF3D7_1145100: coatomer subunit gamma, putative
- PF3D7_0606700: coatomer alpha subunit, putative
- PF3D7_1134800: coatomer subunit delta
- PF3D7_0302500
- PF3D7_1033200
- PF3D7_0202500: early transcribed membrane protein 2
- PF3D7_0423700: early transcribed membrane protein 4
- PF3D7_0532100
- PF3D7_0304200: EH domain-containing protein
- PF3D7_1243500: vacuolar protein-sorting-associated protein 32, putative
- PF3D7_1330400: ER lumen protein retaining receptor 1, putative
- PF3D7_1471100: exported protein 2
- PF3D7_1016300: glycophorin binding protein
- PF3D7_0907200: GTPase-activating protein, putative
- PF3D7_0202000
- PF3D7_1032800: centrosomal protein CEP110, putative
- PF3D7_0500800
- PF3D7_1370300
- PF3D7_0310400
- PF3D7_0501200
- PF3D7_1002100
- PF3D7_0324100: Pfmc-2TM Maurer's cleft two transmembrane protein
- PF3D7_0601200: Pfmc-2TM Maurer's cleft two transmembrane protein
- PF3D7_0221200: Plasmodium exported protein (hyp15), unknown function
- PF3D7_1477000
- PF3D7_1301700: cx3cl1-binding protein 2, gametocyte exported protein 7, GEXP7
- PF3D7_0220600: Plasmodium exported protein (hyp9), unknown function
- PF3D7_0402000: Plasmodium exported protein (PHISTa), unknown function
- PF3D7_0402100
- PF3D7_0424600: plasmodium exported protein (phistb)
- PF3D7_0532300: Plasmodium exported protein (PHISTb), unknown function
- PF3D7_1201000: Plasmodium exported protein (PHISTb), unknown function
- PF3D7_1476300: Plasmodium exported protein (PHISTb), unknown function
- PF3D7_1102500: gametocyte exported protein 2 Plasmodium exported protein (PHISTb), unknown function
- PF3D7_0401800: Plasmodium exported protein (PHISTb), unknown function
- PF3D7_0731300: Plasmodium exported protein (PHISTb), unknown function
- PF3D7_0801000: Plasmodium exported protein PHISTc
- PF3D7_0936800: Plasmodium exported protein (PHISTc), unknown function
- PF3D7_0202200: EMP1-trafficking protein
- PF3D7_0301700: Plasmodium exported protein, unknown function
- PF3D7_0501000: Plasmodium exported protein, unknown function
- PF3D7_0730900: EMP1-trafficking protein
- PF3D7_1353100: Plasmodium exported protein, unknown function
- PF3D7_0113200
- PF3D7_0702500: Plasmodium exported protein, unknown function
- PF3D7_0831400: Plasmodium exported protein, unknown function
- PF3D7_1477300: Plasmodium exported protein (PHIST), unknown function
- PF3D7_0214100: protein transport protein SEC31
- PF3D7_1011800: PRE-binding protein
- PF3D7_0512600: ras-related protein Rab-1B
- PF3D7_1467900: rab GTPase activator, putative
- PF3D7_0935900: ring-exported protein 1
- PF3D7_0936000
- PF3D7_0935200
- PF3D7_1361100: protein transport protein Sec24A
- PF3D7_0501300
- PF3D7_0416800: small GTP-binding protein sar1
- PF3D7_0530100
- PF3D7_1303200: SNARE protein, putative
- PF3D7_1448600: SNARE protein, putative
- PF3D7_1104100: syntaxin, Qa-SNARE family
- PF3D7_0511000: translationally-controlled tumor protein homolog
- PF3D7_1352800: vacuolar fusion protein MON1, putative
- PF3D7_0815800: vacuolar protein sorting-associated protein 9, putative
- PF3D7_1439800: vesicle-associated membrane protein, putative
- PF3D7_1229100: multidrug resistance-associated protein 2, MRP2
- PF3D7_0319700
- PF3D7_0629500: amino acid transporter aat1
- PF3D7_1219600: phospholipid-transporting ATPase 2

The pathway described above is: Phosphoproteome (part 1 of 2)

Category: Biochemistry > Post-translational - Single amino acid modification
